Equation: 7,8-dihydroneopterin 3'-phosphate = glycolaldehyde phosphate + 6-hydroxymethyl-7,8-dihydropterin
Left side:
- 7,8-dihydroneopterin 3'-phosphate [7,8-dihydroneopterin 3'-phosphate(2−)]: CHEBI:58762; formula C9H12N5O7P, charge -2; SMILES Nc1nc2c(c(=O)[nH]1)N=C([C@H](O)[C@H](O)COP(=O)([O-])[O-])CN2
Right side:
- glycolaldehyde phosphate [glycolaldehyde phosphate(2−)]: CHEBI:133927; formula C2H3O5P, charge -2; SMILES O=CCOP(=O)([O-])[O-]
- 6-hydroxymethyl-7,8-dihydropterin [2-amino-6-(hydroxymethyl)-7,8-dihydropteridin-4-one]: CHEBI:44841; formula C7H9N5O2, charge 0; SMILES Nc1nc2c(c(=O)[nH]1)N=C(CO)CN2
Reaction SMILES (left to right): NC1=NC2=C(N=C([C@H](O)[C@H](O)COP(=O)([O-])[O-])CN2)C(=O)N1>>[H]C(=O)COP(=O)([O-])[O-].NC1=NC2=C(N=C(CO)CN2)C(=O)N1
Status: approved, chemically balanced.

Enzymes curated in Swiss-Prot (1 proteins, 1 organisms):
- Pyrococcus furiosus (strain ATCC 43587 / DSM 3638 / JCM 8422 / Vc1): PF1278 (E7FHF1; experimental; PMID:22931285)

Literature: PMID:22931285

Enzyme classification: EC 4.1.2.59, dihydroneopterin phosphate aldolase
Cross-references: MetaCyc RXN-18378; KEGG R11718
Rhea entry RHEA:51016.
